RHEA:49916: O-hexadecanoyl-(R)-carnitine(in) + (R)-carnitine(out) = O-hexadecanoyl-(R)-carnitine(out) + (R)-carnitine(in)

Left side:
- O-hexadecanoyl-(R)-carnitine [O-palmitoyl-L-carnitine] (inside): CHEBI:17490; formula C23H45NO4, charge 0; SMILES CCCCCCCCCCCCCCCC(=O)O[C@H](CC(=O)[O-])C[N+](C)(C)C
- (R)-carnitine (outside): CHEBI:16347; formula C7H15NO3, charge 0; SMILES C[N+](C)(C)C[C@H](O)CC(=O)[O-]
Right side:
- O-hexadecanoyl-(R)-carnitine [O-palmitoyl-L-carnitine] (outside): CHEBI:17490; formula C23H45NO4, charge 0; SMILES CCCCCCCCCCCCCCCC(=O)O[C@H](CC(=O)[O-])C[N+](C)(C)C
- (R)-carnitine (inside): CHEBI:16347; formula C7H15NO3, charge 0; SMILES C[N+](C)(C)C[C@H](O)CC(=O)[O-]
Reaction SMILES (left to right): CCCCCCCCCCCCCCCC(=O)O[C@H](CC(=O)[O-])C[N+](C)(C)C.C[N+](C)(C)C[C@H](O)CC(=O)[O-]>>CCCCCCCCCCCCCCCC(=O)O[C@H](CC(=O)[O-])C[N+](C)(C)C.C[N+](C)(C)C[C@H](O)CC(=O)[O-]
Status: approved, transport across a membrane, chemically balanced.
Cross-references: Reactome R-HSA-200424.7; Reactome R-HSA-9971094.1
Specific form of: an O-acyl-(R)-carnitine(in) + (R)-carnitine(out) = an O-acyl-(R)-carnitine(out) + (R)-carnitine(in) (RHEA:49924)

Enzymes curated in Swiss-Prot (4 proteins, 4 organisms):
- Rattus norvegicus (Rat): Slc25a20, Mitochondrial carnitine/acylcarnitine carrier protein (P97521; experimental; PMID:9731180)
- Homo sapiens (Human): SLC25A20, Mitochondrial carnitine/acylcarnitine carrier protein (O43772; by similarity)
- Macaca fascicularis (Crab-eating macaque) (Cynomolgus monkey): SLC25A20, Mitochondrial carnitine/acylcarnitine carrier protein (Q8HXY2; by similarity)
- Mus musculus (Mouse): Slc25a20, Mitochondrial carnitine/acylcarnitine carrier protein (Q9Z2Z6; by similarity)

Literature: PMID:9731180
